Relations of Homo sapiens CEACAM22P in Comparative Toxicogenomics Database, through Pathway Commons

CEACAM22P is affected by N,N-diethyl-m-toluamide [PMID 28991164]; fipronil [PMID 28991164]; permethrin [PMID 37047231]; triclosan [PMID 30510588].